Relations of Homo sapiens RN7SL336P in Comparative Toxicogenomics Database, through Pathway Commons

RN7SL336P is affected by aristolochic acid A [PMID 33212167].